Drug: Etofamide (INN)
KEGG drug D07355
Also called: Kitnos (TN)

Properties
- Formula: C19H20Cl2N2O5
- Exact mass: 426.0749
- Mol weight: 427.2785

Efficacy
- Amebicide, Antiprotozoal

Classification
- Anatomical Therapeutic Chemical (ATC) classification > P ANTIPARASITIC PRODUCTS, INSECTICIDES AND REPELLENTS > P01 ANTIPROTOZOALS > P01A AGENTS AGAINST AMOEBIASIS AND OTHER PROTOZOAL DISEASES > P01AC Dichloroacetamide derivatives > P01AC03 Etofamide

Comment
- Dichloroacetamide derivative
- ATC code: P01AC03

Cross-references
- CAS: 25287-60-9
- PubChem: 51091692
- ChEMBL: CHEMBL1788393
- LigandBox: D07355
- NIKKAJI: J20.317C
